MetaCyc pathway: linamarin degradation

2 reactions in ModelSEED biochemistry, ordered through shared intermediates.

1. rxn24067 | RXN-5341.c | H2O + Linamarin => beta-D-Glucose + Acetone cyanhydrin | EC 3.2.1.21
2. rxn43957 | unnamed reaction | H2O + Linamarin => D-Glucose + Acetone cyanhydrin

Classes: Cyanogenic Glucoside Degradation; Nitrogen Containing Glucoside Degradation; Nitrogen Containing Secondary Compound Degradation; Secondary Metabolite Degradation; Degradation/Utilization/Assimilation

Contained in: linustatin bioactivation